Automatic matches of the figure's words to Homo sapiens gene names (unchecked): PTEN, PDK1, BAD, TSC2, TSC1, MTOR

Caption: Regulation and downstream effects of the Akt signaling pathway.
Paper: The Akt pathway in oncology therapy and beyond (Review). George Mihai Nitulescu, et al. Int J Oncol. 2018 Dec;53(6):2319-2331. PMC6203150, Figure 1
Pathway figure: Regulation and downstream effects of the Akt signaling pathway
